Glycolysis in Streptococcus pyogenes serotype M6 (strain ATCC BAA-946 / MGAS10394)

Class: Carbohydrate degradation

Sub-pathway: D-glyceraldehyde 3-phosphate and glycerone phosphate from D-glucose
Step 2 of 4: Glucose-6-phosphate isomerase, gene pgi (M6_Spy0219), UniProt Q5XE09, EC 5.3.1.9
  alpha-D-glucose 6-phosphate = beta-D-fructose 6-phosphate [RHEA:11816]
  Location: Cytoplasm
  Function: Catalyzes the reversible isomerization of glucose-6-phosphate to fructose-6-phosphate.
  Evidence for the pathway: by sequence model
Step 3 of 4: ATP-dependent 6-phosphofructokinase, gene pfkA (M6_Spy0976), UniProt Q5XBV2, EC 2.7.1.11
  beta-D-fructose 6-phosphate + ATP = beta-D-fructose 1,6-bisphosphate + ADP + H(+) [RHEA:16109]
  Cofactors: Mg(2+)
  Regulation: Allosterically activated by ADP and other diphosphonucleosides, and allosterically inhibited by phosphoenolpyruvate.
  Location: Cytoplasm
  Evidence for the pathway: by sequence model
Step 4 of 4: Fructose-bisphosphate aldolase, gene fba (M6_Spy1616), UniProt Q5XA12, EC 4.1.2.13
  beta-D-fructose 1,6-bisphosphate = D-glyceraldehyde 3-phosphate + dihydroxyacetone phosphate [RHEA:14729]
  Cofactors: Zn(2+)

Sub-pathway: D-glyceraldehyde 3-phosphate from glycerone phosphate
Step 1 of 1: Triosephosphate isomerase, gene tpiA (M6_Spy0530), UniProt Q5XD48, EC 5.3.1.1
  D-glyceraldehyde 3-phosphate = dihydroxyacetone phosphate [RHEA:18585]
  Location: Cytoplasm
  Function: Involved in the gluconeogenesis. Catalyzes stereospecifically the conversion of dihydroxyacetone phosphate (DHAP) to D-glyceraldehyde-3-phosphate (G3P).
  Evidence for the pathway: by sequence model

Sub-pathway: pyruvate from D-glyceraldehyde 3-phosphate
Step 1 of 5: Glyceraldehyde-3-phosphate dehydrogenase, gene gap (M6_Spy0265), UniProt Q5XDW3, EC 1.2.1.12
  D-glyceraldehyde 3-phosphate + phosphate + NAD(+) = (2R)-3-phospho-glyceroyl phosphate + NADH + H(+) [RHEA:10300]
  Location: Cytoplasm
  Function: Catalyzes the oxidative phosphorylation of glyceraldehyde 3-phosphate (G3P) to 1,3-bisphosphoglycerate (BPG) using the cofactor NAD. The first reaction step involves the formation of a hemiacetal intermediate between G3P and a cysteine residue, and this hemiacetal intermediate is then oxidized to a thioester, with concomitant reduction of NAD to NADH. The reduced NADH is then exchanged with the second NAD, and the thioester is attacked by a nucleophilic inorganic phosphate to produce BPG.
  Evidence for the pathway: curator inference
Step 2 of 5: Phosphoglycerate kinase, gene pgk (M6_Spy1610), UniProt Q5XA18, EC 2.7.2.3
  (2R)-3-phosphoglycerate + ATP = (2R)-3-phospho-glyceroyl phosphate + ADP [RHEA:14801]
  Location: Cytoplasm
Step 3 of 5: 2,3-bisphosphoglycerate-dependent phosphoglycerate mutase, gene gpmA (M6_Spy1190), UniProt Q5XB88, EC 5.4.2.11
  (2R)-2-phosphoglycerate = (2R)-3-phosphoglycerate [RHEA:15901]
  Function: Catalyzes the interconversion of 2-phosphoglycerate and 3-phosphoglycerate.
  Evidence for the pathway: by sequence model
Step 4 of 5: Enolase, gene eno (M6_Spy0577), UniProt Q5XD01, EC 4.2.1.11
  (2R)-2-phosphoglycerate => phosphoenolpyruvate + H2O [RHEA:10164] PMID:14688086, PMID:9603964
  Cofactors: Mg(2+)
  Location: Cytoplasm. Secreted. Cell surface. Secreted, cell wall
  Evidence for the pathway: by sequence model
